MetaCyc pathway: sulfoquinovosyl diacylglycerol biosynthesis

3 reactions in ModelSEED biochemistry, ordered through shared intermediates.

1. rxn04027 | UDP-6-sulfo-6-deoxyglucose sulfohydrolase | H2O + UDP-6-sulfoquinovose => UDP-glucose + Sulfite | EC 3.13.1.1
2. rxn22649 | RXN-1224.c | UDP-6-sulfoquinovose + 1,2-Diacyl-sn-glycerol <=> UDP + H+ + SULFOQUINOVOSYLDIACYLGLYCEROL
3. rxn44636 | unnamed reaction | UDP-6-sulfoquinovose + 1,2-Diacyl-sn-glycerol <=> UDP + H+ | EC 2.4.1.M2

Classes: Fatty Acid and Lipid Biosynthesis